Organism: Homo sapiens
Category: Metabolite Pathway / Metabolic

## Summary
Phosphatidylcholines (PC) are a class of phospholipids that incorporate a phosphocholine headgroup into a diacylglycerol backbone. They are the most abundant phospholipid in eukaryotic cell membranes and has both structural and signalling roles. In eukaryotes, there exist two phosphatidylcholine biosynthesis pathways: the Kennedy pathway and the methylation pathway. The Kennedy pathway begins with the direct phosphorylation of free choline into phosphocholine followed by conversion into CDP-choline and subsequently phosphatidylcholine. It is the major synthesis route in animals. The methylation pathway involves the 3 successive methylations of phosphatidylethanolamine to form phosphatidylcholine. The first reaction of the Kennedy pathway involves the cytosol-localized enzyme choline/ethanolamine kinase catalyzing the conversion of choline into phosphocholine. Second, choline-phosphate cytidylyltransferase, localized to the endoplasmic reticulum membrane, catalyzes the conversion of phosphocholine to CDP-choline. Last, choline/ethanolaminephosphotransferase catalyzes phosphatidylcholine biosynthesis from CDP-choline. It requires either magnesium or manganese ions as cofactors. A parallel Kennedy pathway forms phosphatidylethanolamine from ethanolamine - the only difference being a different enzyme, ethanolamine-phosphate cytidylyltransferase, catalyzing the second step. Phosphatidylethanolamine is also synthesized from phosphatidylserine in the mitochondrial membrane by phosphatidylserine decarboxylase. Phosphatidylethanolamine funnels into the methylation pathway in which phosphatidylethanolamine N-methyltransferase (PEMT) then catalyzes three sequential N-methylation steps to convert phosphatidylethanolamine to phosphatidylcholine. PEMT uses S-adenosyl-L-methionine as a methyl donor.

## Steps
1. PS(11D5/11D5) => Carbon dioxide + PE(11D5/11D5); enzyme: Phosphatidylserine decarboxylase proenzyme (PISD)
2. PE(11D5/11D5) + S-Adenosylmethionine => S-Adenosylhomocysteine + PE-NMe(11D5/11D5); enzyme: Phosphatidylethanolamine N-methyltransferase (PEMT)
3. PE-NMe(11D5/11D5) + S-Adenosylmethionine => S-Adenosylhomocysteine + PE-NMe2(11D5/11D5); enzyme: Phosphatidylethanolamine N-methyltransferase (PEMT); EC 2.1.1.71
4. PE-NMe2(11D5/11D5) + S-Adenosylmethionine => PC(11D5/11D5) + S-Adenosylhomocysteine; enzyme: Phosphatidylethanolamine N-methyltransferase (PEMT); EC 2.1.1.71
5. Ethanolamine + Adenosine triphosphate => Adenosine diphosphate + Hydrogen Ion + O-Phosphoethanolamine; enzyme: Choline kinase alpha (CHKA); EC 2.7.1.82
6. Cytidine triphosphate + O-Phosphoethanolamine => CDP-Ethanolamine + Pyrophosphate; enzyme: Ethanolamine-phosphate cytidylyltransferase (PCYT2); EC 2.7.7.14
7. CDP-Ethanolamine + DG(11D5/11D5/0:0) => Cytidine monophosphate + PE(11D5/11D5); enzyme: Choline/ethanolaminephosphotransferase 1 (CEPT1)
8. Choline + Adenosine triphosphate => Adenosine diphosphate + Phosphorylcholine; enzyme: Choline kinase alpha (CHKA)
9. Cytidine triphosphate + Phosphorylcholine => CDP-Choline + Pyrophosphate; enzyme: Choline-phosphate cytidylyltransferase A (PCYT1A); EC 2.7.7.15
10. CDP-Choline + DG(11D5/11D5/0:0) => Cytidine monophosphate + PC(11D5/11D5) + Hydrogen Ion; enzyme: Choline/ethanolaminephosphotransferase 1 (CEPT1)

## Proteins
Phosphatidylethanolamine N-methyltransferase (PEMT, Q9UBM1); Phosphatidylserine decarboxylase proenzyme (PISD, Q9UG56); Ethanolamine-phosphate cytidylyltransferase (PCYT2, Q99447); Choline/ethanolaminephosphotransferase 1 (CEPT1, Q9Y6K0); Choline kinase alpha (CHKA, P35790); Choline-phosphate cytidylyltransferase A (PCYT1A, P49585)

## Metabolites
Adenosine diphosphate; Adenosine triphosphate; CDP-Choline; CDP-Ethanolamine; Carbon dioxide; Choline; Cytidine monophosphate; Cytidine triphosphate; DG(11D5/11D5/0:0); Ethanolamine; Hydrogen Ion; O-Phosphoethanolamine; PC(11D5/11D5); PE(11D5/11D5); PE-NMe(11D5/11D5); PE-NMe2(11D5/11D5); PS(11D5/11D5); Phosphorylcholine; Pyrophosphate; S-Adenosylhomocysteine; S-Adenosylmethionine

## References
PMID 19915674, PMID 22791820, PMID 10893425, PMID 24387990, PMID 24387991, PMID 7918629, PMID 9083101, PMID 14702039

Pathway: Phosphatidylcholine Biosynthesis PC(11D5/11D5) (SMP0030251, PW031133)